Ligand: CCL27 (ALP / CTACK)
Organism: Homo sapiens

Receptors in cell-cell communication lists:
1. CCR10 (C-C chemokine receptor type 10): listed by Kirouac 2010